ANNEXIN signalling
Organism: Mus musculus
Source: CellChatDB v2

Ligand -> receptor pairs (+ joins subunits):
- Anxa1 -> Fpr2 (secreted signaling; PMID 23230437)
- Anxa1 -> Fpr1 (secreted signaling; PMID 23230437)
- Anxa1 -> Fpr2+Fpr3 (secreted signaling; PMID 22610094)
- Anxa1 -> Fpr-rs7 (secreted signaling; PMID 33082511)
- Anxa1 -> Fpr-rs6 (secreted signaling; PMID 33082511)
- Anxa1 -> Fpr3 (secreted signaling; PMID 33082511)
- Anxa1 -> Fpr-rs4 (secreted signaling; PMID 33082511)
- Anxa1 -> Fpr-rs3 (secreted signaling; PMID 33082511)

Ligand-side genes: Anxa1 (Annexin A1)
Receptor genes: Fpr-rs3 (Formyl peptide receptor-related sequence 3); Fpr-rs4 (Formyl peptide receptor-related sequence 4); Fpr-rs6 (Formyl peptide receptor-related sequence 6); Fpr-rs7 (Formyl peptide receptor-related sequence 7); Fpr1 (N-formyl peptide receptor 1); Fpr2 (Formyl peptide receptor 2); Fpr3